baicalein 7-O-glucuronosyltransferase
Rhea reaction RHEA:28322

Enzyme classification: EC 2.4.1.253, baicalein 7-O-glucuronosyltransferase
Equation: wogonin + UDP-alpha-D-glucuronate = wogonin 7-O-beta-D-glucuronate + UDP
Left side:
- wogonin [wogonin(1−)]: CHEBI:78338; formula C16H11O5, charge -1; SMILES COc1c([O-])cc(O)c2c(=O)cc(-c3ccccc3)oc12
- UDP-alpha-D-glucuronate [UDP-α-D-glucuronate(3−)]: CHEBI:58052; formula C15H19N2O18P2, charge -3; SMILES O=C([O-])[C@H]1O[C@H](OP(=O)([O-])OP(=O)([O-])OC[C@H]2O[C@@H](n3ccc(=O)[nH]c3=O)[C@H](O)[C@@H]2O)[C@H](O)[C@@H](O)[C@@H]1O
Right side:
- wogonin 7-O-beta-D-glucuronate [wogonin 7-O-β-D-glucuronate]: CHEBI:61285; formula C22H19O11, charge -1; SMILES COc1c(O[C@@H]2O[C@H](C(=O)[O-])[C@@H](O)[C@H](O)[C@H]2O)cc(O)c2c(=O)cc(-c3ccccc3)oc12
- UDP [UDP(3−)]: CHEBI:58223; formula C9H11N2O12P2, charge -3; SMILES O=c1ccn([C@@H]2O[C@H](COP(=O)([O-])OP(=O)([O-])[O-])[C@@H](O)[C@H]2O)c(=O)[nH]1
Reaction SMILES (left to right): COC1=C([O-])C=C(O)C2=C1OC(C1=CC=CC=C1)=CC2=O.O=C1C=CN([C@@H]2O[C@H](COP(=O)([O-])OP(=O)([O-])O[C@H]3O[C@H](C(=O)[O-])[C@@H](O)[C@H](O)[C@H]3O)[C@@H](O)[C@H]2O)C(=O)N1>>COC1=C(O[C@@H]2O[C@H](C(=O)[O-])[C@@H](O)[C@H](O)[C@H]2O)C=C(O)C2=C1OC(C1=CC=CC=C1)=CC2=O.O=C1C=CN([C@@H]2O[C@H](COP(=O)([O-])OP(=O)([O-])[O-])[C@@H](O)[C@H]2O)C(=O)N1
Status: approved, chemically balanced.
Gene Ontology function: GO:0102468 wogonin 7-O-glucuronosyltransferase activity
Cross-references: MetaCyc RXN-14060
Specific form of: alcohol glucuronate acceptor + UDP-alpha-D-glucuronate = a beta-D-glucuronoside + UDP + H(+) (RHEA:63692)

Literature: PMID:10724177
